EC 2.3.2.13: protein-glutamine gamma-glutamyltransferase (BRENDA) (part 2 of 15)
Reaction: protein glutamine + alkylamine = protein N5-alkylglutamine + NH3

Wong, W.S.D.; Batt, C.; Kinsella, J.E. Purification and characterization of rat liver transglutaminase (1990), Int. J. Biochem., 22, 53-59.
Organisms: Rattus norvegicus
Substrates and products: putrescine + N,N'-dimethylcasein -> ?
Metals and ions: Ca2+ (requirement); Mg2+ (slight activation); Mn2+ (activation, 3.5% as effective as Ca2+); Sr2+ (activation, 27% as effective as Ca2+); Zn2+ (activation, 24.6% as effective as Ca2+)
Inhibitors (-): 4-hydroxymercuribenzoate (99% inactivation); N-ethylmaleimide (79% inactivation)
KM: 0.05 mM for N,N'-dimethylcasein
kcat: 0.532 s-1 for N,N'-dimethylcasein
pH optimum: 9
pH stability: 6-9 (stable at 25°C)
Thermal stability: 25 °C (stable at pH 6.0-9.0); 44 °C (inactivation within 20 min); 52 °C (inactivation within 4 min); 60 °C (inactivation within 1 min)

Nakayama, J.; Osaki, M.; Nagae, S.; Asahi, M.; Urabe, H. Properties of partially purified mouse epidermal transglutaminase (1986), J. Dermatol., 13, 448-455.
Organisms: Mus musculus, Mus musculus BALB/c
Protein: BALB/c strain [Mus musculus, Mus musculus BALB/c]
Metals and ions: Ca2+ (requirement) [Mus musculus]
Activators (+): dithiothreitol (requirement) [Mus musculus]; Trypsin (3fold activation of epidermal transglutaminase, activation is blocked by trypsin-inhibitors) [Mus musculus]
Source tissue: epidermis [Mus musculus]
Molecular weight: 55000 Da (epidermal transglutaminase, gel filtration) [Mus musculus]
pH optimum: 10 [Mus musculus]
Thermal stability: 56 °C (epidermal transglutaminase, stable for 45 min in the presence of Ca2+) [Mus musculus]
Purification: CM-cellulose, Sephadex G-150 [Mus musculus]

Negi, M.; Colbert, M.C.; Goldsmith, L.A. High-molecular-weight human epidermal transglutaminase (1985), J. Invest. Dermatol., 85, 75-78.
Organisms: Homo sapiens
Metals and ions: Ca2+ (requirement)
Activators (+): 3-16fold increase in activity of 72000 Da epidermal transglutaminase isoform by heating at 56°C in the presence of calcium
Source tissue: epidermis (stratum corneum); epidermis (2 epidermal transglutaminases)
Purification: 2 forms of epidermal enzyme

Korner, G.; Schneider, D.E.; Purdon, M.A.; Bjornsson, T.D. Bovine aortic endothelial cell transglutaminase. Enzyme characterization and regulation of activity (1989), Biochem. J., 262, 633-641.
Organisms: Bos taurus, Rattus norvegicus
Protein: higher activity in 100% confluent endothelial cells than in 50% confluent cells [Bos taurus]
Substrates and products: putrescine + N,N'-dimethylcasein -> ? [Rattus norvegicus, Bos taurus]
Metals and ions: Ca2+ (requirement) [Rattus norvegicus, Bos taurus]; Ca2+ (no activity below 1.25 mM, maximal activity at 2.5 mM and above, half-maximal activity at approx. 1.5 mM) [Bos taurus]
Inhibitors (-): Dansylcadaverine (0.0019 mM, 50% inhibition) [Bos taurus, Rattus norvegicus]; methylamine (1.8 mM, 50% inhibition) [Bos taurus, Rattus norvegicus]; not inhibited by mono- and dimethylated dansylcadaverine [Bos taurus, Rattus norvegicus]; spermine (0.17 mM, 50% inhibition) [Bos taurus, Rattus norvegicus]
KM: 0.203 mM for putrescine (tissue transglutaminase from endothelial cells) [Bos taurus]
Localisation: soluble [Rattus norvegicus]; soluble (depending on state of cell-proliferation, intracellular distribution) [Bos taurus]
Source tissue: endothelium (aortic cell suspension culture) [Bos taurus]; liver [Rattus norvegicus, Bos taurus]
Molecular weight: 80000 Da (liver transglutaminase, gel filtration) [Rattus norvegicus]; 88000 Da (tissue transglutaminase, gel filtration) [Bos taurus]
Temperature optimum: 37 °C (assay at) [Rattus norvegicus, Bos taurus]
Purification: partial [Bos taurus]

Coussons, P.J.; Price, N.C.; Kelly, S.M.; Fothergill-Gilmore, L.A. The modification of bovine beta-caesin using transglutaminae purified from guinea pig liver (1991), Biochem. Soc. Trans., 20, 48S.
Organisms: Cavia porcellus
Reaction and mechanism: protein glutamine + alkylamine = protein N5-alkylglutamine + NH3 (putative incorporation site of putrescine in beta-casein)
Source tissue: liver

Coussons, P.J.; Price, N.C.; Kelly, S.M.; Smith, B.; Sawyer, L. Transglutaminase catalyses the modification of glutamine side chains in the C-terminal region of bovine beta-lactoglobulin (1992), Biochem. J., 283, 803-806.
Organisms: Cavia porcellus
Reaction and mechanism: protein glutamine + alkylamine = protein N5-alkylglutamine + NH3 (liver transglutaminase, Q155 and Q159 are putative sites in bovine beta-lactoglobulin that incorporate putrescine)
Activators (+): dithiothreitol
Source tissue: liver
Temperature optimum: 25 °C (assay at)

Berbers, G.A.M.; Bentlage, H.C.M.; Brans, A.M.M.; Bloemendal, H.; de Jong, W.W. beta-Crystallin: endogenous substrate of lens transglutaminase. Characterization of the acyl-donor site in the beta Bp chain (1983), Eur. J. Biochem., 135, 315-320.
Organisms: Bos taurus
Protein: calf
Substrates and products: protein-bound gamma-glutamine + alkylamine -> protein N5-alkylglutamine + NH3 (lens transglutaminase, endogenous substrate beta-crystallin)
Source tissue: lens (cortex)

Cocuzzi, E.T.; Chung, S.I. Cellular transglutaminase. Lung matrix-associated transglutaminase: characterization and activation with sulfhydryls (1986), J. Biol. Chem., 261, 8122-8127.
Organisms: Cricetulus griseus, Rattus norvegicus
Protein: distribution [Rattus norvegicus]
Metals and ions: Ca2+ (requirement) [Cricetulus griseus, Rattus norvegicus]
Activators (+): dithiothreitol [Cricetulus griseus]; dithiothreitol (6-8fold activation of lung transglutaminase B, no activation of transglutaminase C) [Rattus norvegicus]
Localisation: soluble in cells and organs devoid of significant association with extensive filamentous structure or extracellular matrix, particulate in organs with extensive filamentous structure or extracellular matrix [Rattus norvegicus]; particle-bound [Rattus norvegicus]; soluble [Cricetulus griseus, Rattus norvegicus]
Source tissue: lung [Rattus norvegicus]; ovary [Cricetulus griseus]
Molecular weight: 100000 Da (lung transglutaminase B, gel filtration) [Rattus norvegicus]
Purification: lung, matrix-bound enzyme solubilized, 3 isoforms: A, B and C [Rattus norvegicus]; partial [Rattus norvegicus]

Chang, S.K.; Chung, S.I. Cellular transglutaminase. The particulate-associated transglutaminase from chondrosarcoma and liver: partial purification and characterization (1986), J. Biol. Chem., 261, 8112-8121.
Organisms: Cavia porcellus, Homo sapiens, Rattus norvegicus
Substrates and products: methylamine + succinyl-beta-casein -> ? (transglutaminase B) [Rattus norvegicus]; methylamine + succinylated alpha-casein -> ? [Cavia porcellus]; protein-bound gamma-glutamine + alkylamine -> protein N5-alkylglutamine + NH3 [Cavia porcellus, Homo sapiens]; protein-bound gamma-glutamine + alkylamine -> protein N5-alkylglutamine + NH3 (chondrosarcoma transglutaminase B, no activity with type I collagen and fibronectin) [Rattus norvegicus]; protein-bound gamma-glutamine + alkylamine -> protein N5-alkylglutamine + NH3 (transglutaminase B: simultaneously gamma-polymer and alpha-polymer formation) [Rattus norvegicus]
Metals and ions: Ca2+ (requirement) [Cavia porcellus, Homo sapiens, Rattus norvegicus]; Mn2+ [Cavia porcellus, Homo sapiens]; Mn2+ (slight activation) [Rattus norvegicus]; not activated by Cu2+ [Rattus norvegicus]; Sr2+ [Cavia porcellus]; Sr2+ (slight activation) [Rattus norvegicus]
Activators (+): thrombin [Cavia porcellus, Homo sapiens]; thrombin (guinea pig epidermal enzyme) [Rattus norvegicus]; thrombin (particulate enzyme) [Rattus norvegicus]
Inhibitors (-): iodoacetamide [Cavia porcellus, Homo sapiens]; iodoacetamide (86% and 91% inhibition of chondrosarcoma transglutaminase B and C respectively) [Rattus norvegicus]; not inhibited by diisopropylfluorophosphate; not inhibited by PMSF; not inhibited by sulfhydryl-reagents in the absence of Ca2+ [Rattus norvegicus]; N-iodoacetyl-N'-(5-sulfo-1-naphthyl)ethylenediamine (0.01 mM, 91% and 92% inhibition of chondrosarcoma transglutaminases B and C respectively) [Rattus norvegicus]; p-chloromercuribenzoate [Cavia porcellus]; p-chloromercuribenzoate (21% inhibition of chondrosarcoma transglutaminase B) [Rattus norvegicus]
KM: kinetic study with various transglutaminases: human factor XIIIa, guinea pig liver TGC, rat chondrosarcoma TGB [Rattus norvegicus]; 0.024 mM for methylamine (transglutaminase C) [Cavia porcellus]; 0.051 mM for methylamine (chondrosarcoma transglutaminase B) [Rattus norvegicus]; 0.061 mM for methylamine (factor XIIIa) [Homo sapiens]
kcat: 0.32 s-1 for methylamine (chondrosarcoma transglutaminase B) [Rattus norvegicus]; 0.467 s-1 for methylamine (transglutaminase C) [Cavia porcellus]; 1.86 s-1 for methylamine (factor XIIIa) [Homo sapiens]
Localisation: particle-bound [Cavia porcellus, Homo sapiens, Rattus norvegicus]
Source tissue: chondrocyte (malignant, swarm chondrosarcoma) [Rattus norvegicus]; liver [Cavia porcellus, Homo sapiens, Rattus norvegicus]
Post-translational modification: glycoprotein (chondrosarcoma transglutaminase) [Rattus norvegicus]
Molecular weight: 80000 Da [Homo sapiens]; 80000 Da (liver and chondrosarcoma transglutaminase C, gel filtration) [Rattus norvegicus]; 100000 Da (liver and chondrosarcoma transglutaminase B) [Rattus norvegicus]
Purification: partial [Rattus norvegicus]

Slife, C.W.; Morris, G.S.; Snedeker, S.W. Solubilization and properties of the liver plasma membrane transglutaminase (1987), Arch. Biochem. Biophys., 257, 39-47.
Organisms: Rattus norvegicus, Rattus norvegicus Sasco
Protein: male Sasco/King (SD)BR strain [Rattus norvegicus, Rattus norvegicus Sasco]
Substrates and products: putrescine + N,N'-dimethylcasein -> ? [Rattus norvegicus, Rattus norvegicus Sasco]
Metals and ions: Ca2+ (requirement) [Rattus norvegicus]
Activators (+): dithiothreitol [Rattus norvegicus]
KM: kinetic studies of membrane-associated and soluble enzyme [Rattus norvegicus]; Km of N,N'-dimethylcasein: 0.44-0.52 mg/ml [Rattus norvegicus]; membrane-associated liver transglutaminase, Km for N,N'-dimethylcasein: 0.44 mg/ml, soluble transglutaminase, 0.52 mg/ml [Rattus norvegicus]; 0.04 mM for putrescine (soluble liver transglutaminase) [Rattus norvegicus]; 0.04-0.05 mM for putrescine [Rattus norvegicus]; 0.044 mM for putrescine (membrane-associated liver transglutaminase) [Rattus norvegicus]
Localisation: membrane (liver transglutaminase, plasma-membrane associated, lateral domain) [Rattus norvegicus]
Source tissue: liver [Rattus norvegicus]
Stability: Ca2+ stabilizes in combination with dithiothreitol [Rattus norvegicus]; dialysis against Ca2+-free buffers inactivates [Rattus norvegicus]; DTT stabilizes [Rattus norvegicus]; EDTA stabilizes in combination with dithiothreitol [Rattus norvegicus]; glycerol, 50% v/v, solubilizes and stabilizes [Rattus norvegicus]; ion-exchange chromatography on DEAE-cellulose, with 0.4 M NaCl containing buffer with or without Ca2+, stable to [Rattus norvegicus]
Storage: 4°C, membrane preparation, rapid inactivation, DTT protects in combination with Ca2+ or EDTA [Rattus norvegicus]
Purification: partial [Rattus norvegicus]; selectively solubilized with glycerol [Rattus norvegicus]; Triton X-100, deoxycholate or n-octylglucoside only 20-30% effective [Rattus norvegicus]

Seitz, J.; Keppler, C.; Huntemann, S.; Rausch, U.; Aumuller, G. Purification and molecular characterization of a secretory transglutaminase from coagulating gland of the rat (1991), Biochim. Biophys. Acta, 1078, 139-146.
Organisms: Rattus norvegicus
Protein: mature male Wistar
Substrates and products: putrescine + N,N'-dimethylcasein -> ?
Metals and ions: Ca2+ (requirement); Ca2+ (0.5 mM, maximum activity of transglutaminase from coagulating gland)
Inhibitors (-): EDTA (complete inactivation above 10 mM); transglutaminase of coagulating gland, not inhibited by GTP; NH4+ (complete inhibition of coagulating gland transglutaminase with more than 1 mM NH4Cl or 20 mM (NH4)2SO4); Sodium citrate (above 10 mM, complete inactivation)
Source tissue: coagulating gland (secretion, not immunologically related to tissue-type enzyme or blood factor XIIIa)
Post-translational modification: glycoprotein (coagulating gland transglutaminase, glycosylated with mannosyl-residues, no terminal position, substituted with saturated acyl residues and phosphoinositol)
Molecular weight: 65000 Da (transglutaminase C, gel filtration)
pH optimum: pI: 8.5-8.7, purified enzyme; pI: 7.6, crude enzyme

Ikura, K.; Sakurai, H.; Okumura, K.; Sasaki, R.; Chiba, H. One-step purification of guinea pig liver transglutaminase using a monoclonal-antibody immunoadsorbent (1985), Agric. Biol. Chem., 49, 3527-3531.
Organisms: Cavia porcellus
Substrates and products: putrescine + casein -> ?
Metals and ions: Ca2+ (requirement)
Specific activity: 0.526 µmol/min/mg
Source tissue: liver
Stability: alkaline conditions destabilize
Storage: -70°C, concentrated enzyme solution, at least 3 months, no loss of activity
Purification: one-step purification by monoclonal antibody immunoadsorbent

Porta, R.; De Santis, A.; Esposito, C.; Draetta, G.F.; Di Donato, A.; Illiano, G. Inhibition of adenylate cyclase by transglutaminase-catalyzed reactions in pigeon erythrocyte ghosts (1986), Biochem. Biophys. Res. Commun., 138, 596-603.
Organisms: Columba livia
Protein: pigeon
Natural substrates and products: protein-bound gamma-glutamine + alkylamine -> protein N5-alkylglutamine + NH3 (mediates membrane-structural changes)
Substrates and products: putrescine + N,N'-dimethylcasein -> ? (diaminopropane and cadaverine can replace putrescine); putrescine + N,N'-dimethylcasein -> ? (spermidine can replace putrescine)
Metals and ions: Ca2+ (requirement)
Inhibitors (-): Monodansylcadaverine
Localisation: soluble
Source tissue: erythrocyte (ghosts)
Temperature optimum: 37 °C (assay at)

Lichti, U.; Ben, T.; Yuspan, S.H. Retinoic acid-induced transglutaminase in mouse epidermal cells is distinct from epidermal transglutaminase (1985), J. Biol. Chem., 260, 1422-1426.
Organisms: Mus musculus, Mus musculus BALB/c
Protein: BALB/c strain [Mus musculus, Mus musculus BALB/c]
Natural substrates and products: protein-bound gamma-glutamine + alkylamine -> protein N5-alkylglutamine + NH3 (epidermal enzyme involved in formation of cornified envelope) [Mus musculus, Mus musculus BALB/c]
Substrates and products: putrescine + casein -> ? [Mus musculus, Mus musculus BALB/c]
Metals and ions: Ca2+ (requirement) [Mus musculus]
KM: 0.051 mM for putrescine (retinoic-acid-induced enzyme) [Mus musculus]; 0.065 mM for putrescine (retinoic acid induced transglutaminase) [Mus musculus]; 0.098-0.106 mM for putrescine (enzyme induced by 12-O-tetradecanoylphorbol-13-acetate or Ca2+) [Mus musculus]
Localisation: soluble (retinoic acid induced enzyme) [Mus musculus]
Source tissue: epidermal cell (primary and MCA3A1-cell line, retinoic acid induced enzyme differs from normal epidermal enzyme) [Mus musculus]; epidermis (subcellular distribution) [Mus musculus]
pH optimum: 9.5 [Mus musculus]
pH stability: 9 (thermolabile: t1/2: 3-4 min, 37°C, retinoic acid induced enzyme, 20% loss of activity within 20 min, epidermal enzyme) [Mus musculus]
Thermal stability: 25 °C (at least 30 min stable, pH 9.0, retinoic acid induced enzyme) [Mus musculus]; 37 °C (retinoic acid induced transgutaminase, loss of approx. 75% activity after 10 min at pH 9, epidermal transglutaminase, 25% loss of activity after 20 min, pH 9.0) [Mus musculus]

Martinet, N.; Kim, H.C.; Girard, J.E.; Nigra, D.H.; Strong, D.H.; Chung, S.I.; Folk, J.E. Epidermal and hair follicle transglutaminases. Partial characterization of soluble enzymes in newborn mouse skin (1988), J. Biol. Chem., 263, 4236-4241.
Organisms: Mus musculus, Mus musculus CF57
Protein: newborn, CF57 strain [Mus musculus, Mus musculus CF57]
Substrates and products: putrescine + N,N'-dimethylcasein -> ? [Mus musculus, Mus musculus CF57]
Metals and ions: Ca2+ (requirement) [Mus musculus]
Source tissue: epidermis (2 isoforms: anionic and cationic) [Mus musculus]; hair follicle (2 cationic isoforms) [Mus musculus]
Subunits: monomer (1 * 50000, hair follicle transglutaminase, SDS-PAGE) [Mus musculus]
Molecular weight: 50000 Da (epidermal and hair follicle cationic isozyme, gel filtration) [Mus musculus]; 90000 Da (epidermis anionic isozyme, gel filtration) [Mus musculus]
Temperature optimum: 37 °C (assay at) [Mus musculus]
Stability: chromatography on DEAE-cellulose, anionic isozyme, rapid decrease of activity [Mus musculus]; lyophilization, cationic isozyme, stable to [Mus musculus]; repeated freeze-thawing cycles, cationic isozyme, stable to [Mus musculus]
Storage: 20°C, pH 6-8, cationic isozyme, long periods [Mus musculus]
Purification: DEAE-cellulose, CM-cellulose, PO4-cellulose, Sephacryl S-200, Mono-S, cationic dermal isozymes A and B [Mus musculus]

Tokunaga, F.; Yamada, M.; Miyata, T.; Ding, Y.L.; Hiranaga-Kawabata, M.; Muta, T.; Iwanaga, S. Limulus hemocyte transglutaminase. Its purification and characterization, and identification of the intracellular substrates (1993), J. Biol. Chem., 268, 252-261.
Organisms: Tachypleus tridentatus
Protein: japanese horseshoe crab
Substrates and products: protein-bound gamma-glutamine + alkylamine -> protein N5-alkylglutamine + NH3 (identification of natural protein substrates)
Metals and ions: Ca2+ (requirement); Ca2+ (8 mM, approx. 10fold activation)
Activators (+): dithiothreitol (weak activation)
Inhibitors (-): Cu2+ (1 mM, complete inhibition); EDTA (5 mM; 5 mM, complete inhibition); hydroxylamine (100 mM, complete inhibition); KCl (above 500 mM); monoiodoacetate (1 mM, 94% inhibition); not inhibited by diisopropylfluorophosphate; N-ethylmaleimide (1 mM, 98% inhibition); NaCl (above 500 mM)
Specific activity: 938 amine incorporation units/min
Localisation: soluble
Source tissue: hemocyte
Subunits: monomer (1 * 86000, SDS-PAGE)
Molecular weight: 86000 Da (1 * 86000, SDS-PAGE)
Temperature optimum: 37 °C (assay at)
Stability: loss of activity after freezing
Storage: 4°C, at least 3 months
Purification: CM-Sepharose CL-6B, ammonium sulfate, DEAE-cellulose, Sephacryl S-300, DEAE-cosmogel, Zn-chelating Sepharose

Icekson, I.; Apelbaum, A. Evidence for transglutaminase activity in plant tissue (1987), Plant Physiol., 84, 972-974.
Organisms: Pisum sativum
Protein: pea, var. Kelvedon wonder
Substrates and products: protein-bound gamma-glutamine + alkylamine -> protein N5-alkylglutamine + NH3 (no activity with native bovine serum albumin); protein-bound gamma-glutamine + alkylamine -> protein N5-alkylglutamine + NH3 (amine donors: diamines and polyamines); protein-bound gamma-glutamine + alkylamine -> protein N5-alkylglutamine + NH3 (substrates are pepsin, thrombin, cellulase, creatine kinase); protein-bound gamma-glutamine + alkylamine -> protein N5-alkylglutamine + NH3 (no activity with catalase); protein-bound gamma-glutamine + alkylamine -> protein N5-alkylglutamine + NH3 (substrates are fibrinogen, beta-lactoglobulin, casein, insulin); putrescine + N,N'-dimethylcasein -> ? (spermine can replace putrescine); putrescine + N,N'-dimethylcasein -> ? (diaminopropane and cadaverine can replace putrescine); putrescine + N,N'-dimethylcasein -> ? (spermidine can replace putrescine)
Metals and ions: Ca2+ (requirement); Ca2+ (only with N,N'-dimethylcasein as substrate, no activation with plant proteins as substrate)
Inhibitors (-): cadaverine (strong, putrescine as substrate); Cu2+ (trace amounts, 0.45 mM diethyldithiocarbamate stimulates crude preparation); cysteine (85% inhibition); dithiothreitol (1.5 mM, 42% inhibition, 16.5 mM, 40% inhibition); EGTA (weak, reversible by Ca2+); o-phenanthroline (not reversible by Ca2+)
KM: 9.63 mM for putrescine
Localisation: soluble
Source tissue: seedling (apical meristematic tissue)
Temperature optimum: 35 °C (assay at)

Ikura, K.; Tsuchiya, Y.; Sasaki, R.; Chiba, H. Expression of guinea-pig liver transglutaminase cDNA in Escherichia coli. Amino-terminal N alpha-acetyl group is not essential for catalytic function of transglutaminase (1990), Eur. J. Biochem., 187, 705-711.
Organisms: Cavia porcellus
Protein: cloned in Escherichia coli
Substrates and products: histamine + acetyl-alphaS1-casein -> ?; histamine + maleyl-bovine serum albumin -> ?
Metals and ions: Ca2+ (requirement)
KM: 0.0029 mM for acetyl-alphaS1-casein (recombinant enzyme); 0.0032 mM for acetyl-alphaS1-casein (native enzyme); 0.04-0.05 mM for putrescine; 0.38 mM for histamine (recombinant enzyme); 0.52 mM for histamine (native enzyme)
Specific activity: 1.2 µmol/min/mg (recombinant transglutaminase)
Source tissue: liver
Temperature optimum: 37 °C (assay at)
Stability: DTT stabilizes
Cloning: expression in Escherichia coli
Purification: recombinant enzyme, immunoaffinity chromatography, Mono-Q

Ando, H.; Adachi, M.; Umeda, K.; Matsuura, A.; Nonaka, M.; Uchio, K.; Tanaka, H.; Motoki, M. Purification and characteristics of a novel transglutaminase derived from microorganisms (1989), Agric. Biol. Chem., 53, 2613-2617.
Organisms: Cavia porcellus, Streptomyces sp.
Protein: tentatively classified, strain S-8112 [Streptomyces sp.]
Substrates and products: hydroxylamine + carbobenzoxy-Gln-Gly -> carbobenzoxy-Gln-Gly-hydroxamate + ? (other substrates are carbobenzoxy-Gln-Gln-Gly, carbobenzoxy-Gly-Gln-Gln-Gly, carbobenzoxy-Gly-Gly-Gln-Gly with 38%, 13% and 28% efficiency, respectively) [Streptomyces sp.]; protein-bound gamma-glutamine + alkylamine -> protein N5-alkylglutamine + NH3 [Cavia porcellus]; protein-bound gamma-glutamine + alkylamine -> protein N5-alkylglutamine + NH3 (no activity with native bovine serum albumin) [Streptomyces sp.]; protein-bound gamma-glutamine + alkylamine -> protein N5-alkylglutamine + NH3 (no activity with bovine myosin, histone mixture, human serum fibronectin, spinach ribulose 1,5-diphosphate carboxylase-oxygenase, carbobenzoxyglutamine, carbobenzoxy-Asn-Gly) [Streptomyces sp.]
Metals and ions: not activated by Ca2+ [Streptomyces sp.]
Inhibitors (-): Cu2+ [Cavia porcellus]; Cu2+ (weak) [Streptomyces sp.]; monoiodoacetate (1 mM, 97% inhibition) [Cavia porcellus]; monoiodoacetate (1 mM, 24% inhibition) [Streptomyces sp.]; not inhibited by Ba2+, Co2+, Fe3+, K+, Mg2+, Mn2+, Na+, Ni2+, Sr2+ [Streptomyces sp.]; N-ethylmaleimide (1 mM, 75% inhibition) [Cavia porcellus]; N-ethylmaleimide (1 mM, 90% inhibition) [Streptomyces sp.]; p-chloromercuribenzoate (1 mM, 98% inhibition) [Cavia porcellus]; p-chloromercuribenzoate (1 mM, 44% inhibition) [Streptomyces sp.]; Pb(CH3COO)2 (1 mM, 56% inhibition) [Streptomyces sp.]; Zn2+ [Cavia porcellus]; Zn2+ (1 mM, 89% inhibition) [Streptomyces sp.]
Specific activity: 22.6 µmol/min/mg [Streptomyces sp.]
Localisation: extracellular [Streptomyces sp.]; soluble [Cavia porcellus, Streptomyces sp.]
Source tissue: cell suspension culture [Streptomyces sp.]; culture filtrate [Streptomyces sp.]; liver [Cavia porcellus, Streptomyces sp.]
Subunits: monomer [Cavia porcellus]; monomer (1 * 40000, SDS-PAGE) [Streptomyces sp.]
Molecular weight: 40000 Da (gel filtration) [Streptomyces sp.]
pH optimum: pI: 8.9 [Streptomyces sp.]; 6-7 [Streptomyces sp.]
Temperature optimum: 37 °C (assay at) [Cavia porcellus, Streptomyces sp.]; 50 °C (at pH 6.0) [Streptomyces sp.]
pH stability: 5-9 (10 min stable, 37°C) [Streptomyces sp.]
Thermal stability: 37 °C (10 min stable, pH 5-9) [Streptomyces sp.]; 40 °C (10 min stable, pH 7) [Streptomyces sp.]; 50 °C (26% loss of activity within 10 min, pH 7.0) [Streptomyces sp.]
Purification: amberlite CG-50, Blue Sepharose [Streptomyces sp.]

Klein, J.D.; Guzman, E.; Kuehn, G.D. Purification and partial characterization of transglutaminase from Physarum polycephalum (1992), J. Bacteriol., 174, 2599-2605.
Organisms: Physarum polycephalum
Protein: slime mould, strain M3cV
Natural substrates and products: protein-bound gamma-glutamine + alkylamine -> protein N5-alkylglutamine + NH3 (actin is probably the major endogenous substrate)
Substrates and products: putrescine + bovine muscle actin -> ? (preferred substrate); putrescine + casein -> ?; putrescine + N,N'-dimethylcasein -> ? (spermine can replace putrescine); putrescine + N,N'-dimethylcasein -> ? (diaminopropane and cadaverine can replace putrescine); putrescine + N,N'-dimethylcasein -> ? (spermidine can replace putrescine); spermidine + N,N'-dimethylcasein -> ?; spermine + N,N'-dimethylcasein -> ?
Metals and ions: Ca2+ (requirement)
Inhibitors (-): EDTA (5 mM; reversible); EGTA (2 mM, irreversible); N-ethylmaleimide (0.1 mM); p-chloromercuribenzoate (0.1 mM); putrescine (0.1-0.2 mM, substrate inhibition); spermidine (0.1-0.2 mM, substrate inhibition); spermine (0.1-0.2 mM, substrate inhibition)
KM: 0.0214 mM for spermidine; 0.0317 mM for spermine; 0.049 mM for putrescine
Specific activity: 0.005 µmol/min/mg
Localisation: spheroplast
Subunits: dimer (2 * 39600, SDS-PAGE)
Molecular weight: 39600 Da (2 * 39600, SDS-PAGE); 77000 Da (gel filtration)
pH optimum: pI: 6.1
Temperature optimum: 35 °C (assay at)
Storage: -20°C, partially purified, 3 years
Purification: 15% polyethylene glycol, DEAE-cellulos, isoelectric focusing

Folk, J.E.; Chung, S.I. Molecular and catalytic properties of transglutaminases (1973), Adv. Enzymol. Relat. Areas Mol. Biol., 38, 109-191.
Organisms: Cavia porcellus, Homo sapiens
Protein: zymogen factor XIII i.e. proenzyme of XIIIa; coagulation factor XIIIa [Homo sapiens]
Reaction and mechanism: protein glutamine + alkylamine = protein N5-alkylglutamine + NH3 (structure, function, evolution) [Cavia porcellus, Homo sapiens]
Substrates and products: benzyloxycarbonyl-L-glutaminglycine + glycine ethyl ester <=> benzyloxycarbonyl-alpha-L-glutamyl(gamma-glycine ethyl ester)glycine + NH3 [Cavia porcellus]; p-nitrophenyl acetate + alanine ethylester -> N-acetylalanine ethylester + p-nitrophenol [Cavia porcellus]; protein-bound gamma-glutamine + alkylamine -> protein N5-alkylglutamine + NH3 (acyl-transfer reaction) [Cavia porcellus, Homo sapiens]; protein-bound gamma-glutamine + alkylamine -> protein N5-alkylglutamine + NH3 (liver transglutaminase, amine donors: putrescine, phenylethylamine, glycinamide, histamine, methylamine, ethanolamine, amonia) [Cavia porcellus]; protein-bound gamma-glutamine + alkylamine -> protein N5-alkylglutamine + NH3 (no activity with benzyloxycarbonyl-L-glutaminylglycine, benzyloxycarbonyl-alpha-L-glutamyl(gamma-p-nitrophenyl ester) glycine, guinea pig hair follicle enzyme) [Cavia porcellus]; protein-bound gamma-glutamine + alkylamine -> protein N5-alkylglutamine + NH3 (donors: gamma-carboxamide groups of protein-bound glutamine, acceptors: epsilon-amino groups of protein-bound lysine) [Cavia porcellus, Homo sapiens]; protein-bound gamma-glutamine + alkylamine -> protein N5-alkylglutamine + NH3 (broad specificity towards amine acceptor) [Cavia porcellus, Homo sapiens]; protein-bound gamma-glutamine + alkylamine -> protein N5-alkylglutamine + NH3 (no amine donors are tyrosinamide, glycine, Gly-Leu, gamma-aminobutyric acid) [Cavia porcellus, Homo sapiens]; protein-bound gamma-glutamine + alkylamine -> protein N5-alkylglutamine + NH3 (substrates are fibrinogen, beta-lactoglobulin, casein, insulin) [Cavia porcellus, Homo sapiens]
Metals and ions: Ba2+ (activation, can replace Ca2+ to a lesser extent) [Cavia porcellus]; Ca2+ (requirement) [Cavia porcellus, Homo sapiens]; Ca2+ (1 mM) [Cavia porcellus, Homo sapiens]; Ca2+ (mechanism) [Cavia porcellus]; Mg2+ (slight activation) [Cavia porcellus, Homo sapiens]; Mn2+ [Cavia porcellus, Homo sapiens]; Sr2+ [Cavia porcellus]
Activators (+): papain (limited proteolysis of plasma factor XIII) [Homo sapiens]; reptilase (limited proteolysis of plasma factor XIII) [Homo sapiens]; thrombin [Homo sapiens]; thrombin (activation, of proenzyme) [Cavia porcellus]; Trypsin [Homo sapiens]
Inhibitors (-): 5,5'-dithiobis(2-nitrobenzoic acid) (reversed by dithiothreitol) [Cavia porcellus]; Cu2+ (KCN or dithiothreitol restore activity; mechanism) [Cavia porcellus]; Cu2+ [Homo sapiens]; EDTA [Cavia porcellus, Homo sapiens]; Fe2+ [Cavia porcellus]; Hg2+ [Cavia porcellus]; iodoacetamide (0.1 mM, pH 6.8, in the presence of Ca2+, complete inhibition, irreversible, incorporation of 1 mol carbamidomethyl/mol enzyme, substrate protects; mechanism) [Cavia porcellus]; iodoacetamide [Homo sapiens]; tetrathionate (inactivation, not reversible by dithiothreitol) [Cavia porcellus]; Zn2+ [Cavia porcellus]
KM: kinetic mechanism [Cavia porcellus]; 7 mM for benzyloxycarbonyl-L-glutaminylglycine [Cavia porcellus]
Localisation: soluble [Cavia porcellus, Homo sapiens]
Source tissue: blood plasma [Homo sapiens]; blood platelet [Homo sapiens]; hair follicle (not related to liver enzyme) [Cavia porcellus]; liver [Cavia porcellus, Homo sapiens]; placenta [Homo sapiens]; uterus [Homo sapiens]
Post-translational modification: no glycoprotein [Cavia porcellus, Homo sapiens]
Subunits: dimer (2 * 27000, hair follicle transglutaminase, SDS-PAGE) [Cavia porcellus]; monomer [Homo sapiens]; monomer (1 * 85000, SDS-PAGE) [Cavia porcellus]; monomer (1 * 80000-90000, gel filtration in 6 M guanidine) [Cavia porcellus]
Molecular weight: 27000 Da (2 * 27000, hair follicle transglutaminase, SDS-PAGE) [Cavia porcellus]; 54000 Da (hair follicle transglutaminase, gel filtration) [Cavia porcellus]; 55000 Da [Homo sapiens]; 55000 Da (hair follicle transglutaminase, native PAGE) [Cavia porcellus]; 76900 Da (sedimentation and diffusion) [Cavia porcellus]; 85000 Da (1 * 85000, SDS-PAGE) [Cavia porcellus]; 86000-94000 Da (sedimentation equilibrium) [Cavia porcellus]; 280000-330000 Da (plasma factor XIII, gel filtration and sedimentation equilibrium) [Homo sapiens]
pH optimum: optima depend on amine donor substrate [Cavia porcellus]; 6 (approx. value, hydrolysis reaction) [Cavia porcellus, Homo sapiens]

McCormack, S.A.; Wang, J.Y.; Viar, M.J.; Tague, L.; Davies, P.J.A.; Johnson, L.R. Polyamines influence transglutaminase activity and cell migration in two cell lines (1994), Am. J. Physiol., 267, C706-C714.
Organisms: Homo sapiens, Rattus norvegicus
Metals and ions: Ca2+ [Homo sapiens, Rattus norvegicus]
Source tissue: Caco-2 cell (cell line derived from human colon carcinoma) [Homo sapiens]; IEC-6 cell (cell line derived from small intestine crypt cells) [Rattus norvegicus]

Singh, U.S.; Erickson, J.W.; Cerione, R.A. Identification and biochemical characterization of an 80 kilodalton GTP-binding/transglutaminase from rabbit liver nuclei (1995), Biochemistry, 34, 15863-15871.
Organisms: Oryctolagus cuniculus
Substrates and products: GTP + H2O -> GDP + phosphate (Mg2+-dependent GTP hydrolytic activity)
Inhibitors (-): GTP (0.005 mM, complete inhibition); not inhibited by GDP
Localisation: nucleus
Source tissue: liver
Subunits: x * 80000, SDS-PAGE
Molecular weight: 80000 Da (x * 80000, SDS-PAGE)
Purification: DEAE-Sephacel, Mono-Q, Ultrogel AcA34

Kang, H.; Cho, Y.D. Purification and properties of transglutaminase from soybean (Glycine max) leaves (1996), Biochem. Biophys. Res. Commun., 223, 288-292.
Organisms: Glycine max
Substrates and products: protein-bound gamma-glutamine + alkylamine -> protein N5-alkylglutamine + NH3; putrescine + N,N'-dimethylcasein -> ? (spermine and spermidine can replace putrescine); spermidine + N,N'-dimethylcasein -> ?; spermine + N,N'-dimethylcasein -> ?
Metals and ions: Ca2+ is not required for activity
Activators (+): dithiothreitol (10 mM, approx. 1.8fold activation)
Inhibitors (-): GTP; N-ethylmaleimide (0.1 mM, 60% inhibition)
Ki: 0.9 mM for GTP
KM: 0.042 mM for spermidine; 0.069 mM for spermine; 0.11 mM for putrescine
Specific activity: 0.16 µmol/min/mg
Source tissue: leaf
Subunits: monomer (1 * 80000, SDS-PAGE)
Molecular weight: 80000 Da (gel filtration)
pH optimum: 7.6
Temperature optimum: 37 °C
Purification: ammonium sulfate, DEAE-Sepharose, Blue-Sepharose CL-6B, omega-aminohexyl agarose, alpha-casein agarose

Hettasch, J.M.; Peoples, K.A.; Greenberg, C.S. Analysis of factor XIII substrate specificity using recombinant human factor XIII and tissue transglutaminase chimeras (1997), J. Biol. Chem., 272, 25149-25156.
Organisms: Homo sapiens
Cloning: cloning of factor XIII-tissue transglutaminase chimeras in Escherichia coli
Purification: recombinant factor XIII-tissue transglutaminase chimeras